Relations of Homo sapiens PIK3C3 in PhosphoSitePlus, through Pathway Commons

PIK3C3 has its phosphorylation controlled by CDK1 [PMID 20513426]; CDK5 [PMID 20513426]; ULK1 [PMID 26118643, 33531625]; ULK2 [PMID 26118643, 33531625]; ULK3 [PMID 26118643, 33531625].
PIK3C3 has its state changed by ULK1 [PMID 20921139, 23685627, 26118643, 33531625].